MNXR150833: versiconol-acetate:NADP+ oxidoreductase

Reaction: H(+) + NADPH + (2S,3S)-versiconal hemiacetal acetate = NADP(+) + (3S)-versiconol acetate
Mass and charge balanced.
Compounds:
- H(+) (MNXM1; mnx:PROTON), H, charge 1, SMILES [H+]
- NADPH (MNXM738702; chebi:57783), C21H26N7O17P3, charge -4, SMILES NC(=O)C1=CN([C@@H]2O[C@H](COP(=O)([O-])OP(=O)([O-])OC[C@H]3O[C@@H](N4C=NC5=C4N=CN=C5N)[C@H](OP(=O)([O-])[O-])[C@@H]3O)[C@@H](O)[C@H]2O)C=CC1
- (2S,3S)-versiconal hemiacetal acetate (MNXM741466; chebi:77975), C20H15O9, charge -1, SMILES CC(=O)OCC[C@H]1C2=C(C=C3C(=O)C4=C(C(=O)C3=C2O)C(O)=CC([O-])=C4)O[C@@H]1O
- NADP(+) (MNXM5; chebi:58349), C21H25N7O17P3, charge -3, SMILES NC(=O)C1=CC=C[N+]([C@@H]2O[C@H](COP(=O)([O-])OP(=O)([O-])OC[C@H]3O[C@@H](N4C=NC5=C4N=CN=C5N)[C@H](OP(=O)([O-])[O-])[C@@H]3O)[C@@H](O)[C@H]2O)=C1
- (3S)-versiconol acetate (MNXM9230; chebi:72673), C20H17O9, charge -1, SMILES CC(=O)OCC[C@H](CO)C1=C([O-])C=C2C(=O)C3=C(C(=O)C2=C1O)C(O)=CC(O)=C3
EC numbers: 1.1.1.353 (versiconal hemiacetal acetate reductase)

The same reaction in each source database:
- KEGG R10399 (versiconol-acetate:NADP+ oxidoreductase): Versiconol acetate + NADP+ <=> Versiconal hemiacetal acetate + NADPH + H+
- MetaCyc RXN-9490: versiconol acetate + NADP+ <= versiconal hemiacetal acetate + NADPH
- Rhea 35695: (3S)-versiconol acetate + NADP(+) = (2S,3S)-versiconal hemiacetal acetate + NADPH + H(+)
- ModelSEED rxn25617 (RXN-9490.c): NADPH + 3-(2-(acetyloxy)ethyl)-2,3-dihydro-2,4,6,8-tetrahydroxyanthra(2,3-b)furan-5,10-dione = NADP + 9,10-Anthracenedione, 2-(3-(acetyloxy)-1-(hydroxymethyl)propyl)-1,3,6,8-tetrahydroxy-, (-)-
- ModelSEED rxn40208 (versiconol-acetate:NADP+ oxidoreductase): NADP + Versiconol acetate = NADPH + Versiconal hemiacetal acetate
